Caption: Simplified pathways for fatty acid and triacylglycerol synthesis in lesquerella seeds. Blue arrows indicate reactions involved in the Kennedy pathway. Purple arrows indicate reactions involved in acyl editing by LPCAT. Brown arrows indicate PDAT-mediated pathways. Green arrow indicates reactions involved in PC-derived DAG synthesis. Dotted lines indicate PC-derived DAG utilized by DGAT and PDAT. The red arrow indicates the elongation step by KCS18. Enzymes catalyzing these reactions are underlined. Red fonts are the targeted enzymes in this study. Fatty acid numerical symbols: 18:1, oleic acid; 18:1OH, ricinoleic acid; 20:1OH, lesquerolic acid; 20:2OH, auricolic acid; 18:2, linoleic acid; 18:3, linolenic acid. Abbreviations: CoA, co-enzyme A; PC, phosphatidylcholine; LPCAT, lysophosphatidylcholine acyltransferase; LPC, lysophosphatidylcholine; FAH12, Δ12 oleic acid hydroxylase; KCS18, 3-ketoacyl-CoA synthase 18; G3P, glycerol-3-phosphate; LPA, lysophosphatidic acid; PA, phosphatidic acid; DAG, diacylglycerol; GPAT, glycerol 3-phosphate acyltransferase; LPAT, lysophosphatidic acid acyltransferase; PAP, phosphatidic acid phosphatase; DGAT, diacylglycerol acyltransferase; PDAT, phospholipid:DAG acyltransferase; PDCT, PC:DAG cholinephosphotransferase; TAG, triacylglycerol.
Paper: Genetic Engineering of Lesquerella with Increased Ricinoleic Acid Content in Seed Oil. Grace Q. Chen, et al. Plants (Basel). 2021 Jun;10(6):1093. PMC8230273, F1
Pathway figure: Genetic Engineering of Lesquerella with Increased Ricinoleic Acid Content in Seed Oil
